Organism: Bacillus velezensis (strain DSM 23117 / BGSC 10A6 / LMG 26770 / FZB42) (Bacillus amyloliquefaciens subsp. plantarum)

Sub-pathway: D-fructose 6-phosphate from N-acetylneuraminate
Step 5 of 5: Glucosamine-6-phosphate deaminase, gene nagB (RBAM_032210), UniProt A7Z975, EC 3.5.99.6
  alpha-D-glucosamine 6-phosphate + H2O = beta-D-fructose 6-phosphate + NH4(+) [RHEA:12172]
  Function: Catalyzes the reversible isomerization-deamination of glucosamine 6-phosphate (GlcN6P) to form fructose 6-phosphate (Fru6P) and ammonium ion.
  Evidence for the pathway: by sequence model

Pathway: N-acetylneuraminate degradation (amino-sugar metabolism) in Bacillus velezensis (strain DSM 23117 / BGSC 10A6 / LMG 26770 / FZB42) (Bacillus amyloliquefaciens subsp. plantarum).
